Molybdopterin biosynthesis in Rhodopseudomonas palustris (strain ATCC BAA-98 / CGA009)

Class: Cofactor biosynthesis

Member: GTP 3',8-cyclase, gene moaA (RPA1978), UniProt Q3V7S1, EC 4.1.99.22
  GTP + AH2 + S-adenosyl-L-methionine = (8S)-3',8-cyclo-7,8-dihydroguanosine 5'-triphosphate + 5'-deoxyadenosine + L-methionine + A + H(+) [RHEA:49576]
  Cofactors: [4Fe-4S] cluster
  Evidence for the pathway: by sequence model
